Pathway figure: Hepatitis E Virus life cycle
Paper: Recent Advances Towards the Development of a Potent Antiviral Against the Hepatitis E Virus. Saumya Anang, et al. J Clin Transl Hepatol. 2018 Sep 28;6(3):310-316. PMC6160310, F1
Possible Homo sapiens genes, matched automatically to the figure's text: STAT1, IRF9, IFNG, IRF7, ISG15, EIF4E, ACTG1, TUBB, EIF3A, IFNGR1, IFNAR2, EEF1A1, TSG101, EIF4A2
Possible Mus musculus genes, matched automatically to the figure's text: Stat1, Irf9, Ifng, Irf7, Isg15, pcp, Eif4e, Actg1, Eif3a, Ifngr1, Ifnar2, Eef1a1, Tsg101, Eif4a2

Caption: HEV enters a permissive cell supposedly through a receptor-dependent process, aided by heparan sulfate proteoglycans (HSPGs) and other unknown factors. The viral genome is released, ORF1 gets translated and processed into different functional domains, followed by replication. Multiple copies of capped (green box) genomic (g)RNA and subgenomic (sg)RNAs are thus produced. SgRNAs synthesize viral capsid (ORF2) and ORF3 proteins. ORF2, gRNA and other viral and/or host factors mediate assembly of new virions, which are released out of the cell through an endosomal sorting complex required for transport (ESCRT)-dependent process involving the viral ORF3 protein. The green asterik indicates the steps that can be targeted for antiviral development. A, B, C and D represent the unknown factors present in the viral replication complex. Note that ORF4 is present only in the case of genotype 1 HEV. Known antivirals have been indicated at the appropriate steps. The mode of pegylated-interferon-alpha (PEG-IFN-α) action is represented through the illustration of the inteferon-alpha (IFN-α) signaling pathway. PEG-IFN-α induces the production of interferon-stimulated proteins (ISGs) and interferon-inducible transmemebrane proteins (IFITM), which activate the canonical antiviral signaling pathways that results in the inhibition of HEV entry and/or replication.
